# ATP:N-acyl-D-mannosamine 6-phosphotransferase
KEGG reaction R02705

Equation:
ATP + N-Acetyl-D-mannosamine <=> ADP + N-Acetyl-D-mannosamine 6-phosphate

Compounds:
- ATP (C00002, C10H16N5O13P3)
- ADP (C00008, C10H15N5O10P2)
- N-Acetyl-D-mannosamine (C00645, C8H15NO6)
- N-Acetyl-D-mannosamine 6-phosphate (C04257, C8H16NO9P)

Substrate-product pairs:
- ATP / ADP (RC00002)
- N-Acetyl-D-mannosamine / N-Acetyl-D-mannosamine 6-phosphate (RC00017)

Pathways:
- Amino sugar and nucleotide sugar metabolism (map00520)
- Biosynthesis of various nucleotide sugars (map00541)
- Metabolic pathways (map01100)
- Biosynthesis of nucleotide sugars (map01250)

Modules:
- CMP-Neu5Ac/Neu5Gc biosynthesis, animals, UDP-GlcNAc => CMP-Neu5Ac => CMP-Neu5Gc (M00955)

Enzymes:
- N-acylmannosamine kinase (EC 2.7.1.60)

Orthologs:
- N-acylmannosamine kinase (nanK, K00885): E. coli nanK
- bifunctional UDP-N-acetylglucosamine 2-epimerase / N-acetylmannosamine kinase (GNE, K12409): human GNE
- N-acetylmannosamine-6-phosphate 2-epimerase / N-acetylmannosamine kinase (nanEK, K13967)

Cross-references:
- RHEA: 25256
